Organism: Homo sapiens

Regulation collected from pathway and interaction resources:
1. AR (Androgen receptor) regulates transcription of [this gene product] [HTRIdb; PMID 20610535]
2. FOXP3 (Forkhead box protein P3) regulates transcription of [this gene product] [HTRIdb; PMID 20554955]

Intercellular roles and location: cell surface, plasma membrane, plasma membrane transmembrane, transmembrane, transmembrane predicted

Target: TRABD2A
Identifier: Q86V40
Protein name: Metalloprotease TIKI1